One subsystem of Koduru2022 - Lactobacillus plantarum ATCC8014 (BioModels MODEL2210190006), a genome-scale metabolic model of Lactiplantibacillus plantarum: 4 reactions and 7 genes.

1. precursor Z synthase
   GTP -> Precursor Z in molybdenum cofactor biosynthesis + Diphosphate  (cytoplasm)
   Genes: COBRAProtein630 and COBRAProtein631

2. molybdopterin synthase, EC 2.8.1.12
   2 MPT synthase sulfurylated small subunit (MoaD-SH) + Precursor Z in molybdenum cofactor biosynthesis + H2O -> 2 MPT synthase small subunit MoaD + molybdopterin + 3 H+  (cytoplasm)
   Genes: COBRAProtein475 and COBRAProtein482

3. molybdenum cofactor synthase
   molybdopterin <-> Molybdenum cofactor  (cytoplasm)
   Genes: COBRAProtein481

4. Molybdopterin guanine dinucleotide synthase
   Molybdenum cofactor + GTP + H+ -> moldybdopterin guanine dinucleotide + H2O + Diphosphate  (cytoplasm)
   Genes: COBRAProtein466 and COBRAProtein467

Subsystem: Molybdenum cofactor biosynthesis